Char syndrome
KEGG disease H00555
Category: Congenital malformation

Char syndrome is a rare autosomal dominant disorder characterized by a combination of three major features: typical facial features, patent ductus arteriosus, and hypoplasia of the middle phalanges of the fifth digits.

Genes
* TFAP2B (transcription factor AP-2 beta)

Classification
* Human diseases in ICD-11 classification > 20 Developmental anomalies > Multiple developmental anomalies or syndromes > LD2F  Syndromes with multiple structural anomalies, without predominant body system involvement

Cross-references
* ICD-11: LD2F.1Y
* MeSH: C566815
* OMIM: 169100

References
* Richards AA and Garg V. Genetics of congenital heart disease. Curr Cardiol Rev 6:91-7 (2010) doi:10.2174/157340310791162703
* Satoda M et al. Mutations in TFAP2B cause Char syndrome, a familial form of patent ductus arteriosus. Nat Genet 25:42-6 (2000) doi:10.1038/75578
* Gelb BD. Char Syndrome GeneReviews (1993)
* Temple IK. Char syndrome (unusual mouth, patent ductus arteriosus, phalangeal anomalies). Clin Dysmorphol 1:17-21 (1992) PMID:1342853
